MNXR183827: polynucleotide 5'-phosphatase

Reaction: H(+) (MNXM1) + CPD-8630 (MNXM731514) + phosphate (MNXM9) = 5-ppp-Pur-mRNA (MNXM744291) + H2O (WATER)
Mass and charge balanced.
EC numbers: 3.1.3.33 (polynucleotide 5'-phosphatase)

The same reaction in each source database:
- ModelSEED rxn41052: H2O + 5-ppp-Pur-mRNA = Phosphate + H+ + CPD-8630
